Organism: Mus musculus

Receptors in cell-cell communication lists:
1. Cd4 (T-cell surface glycoprotein CD4): listed by Cain 2020, LIANA mouse consensus, OmniPath ligrecextra, Skelly 2018; PMID 32196115
2. Plscr4 (Phospholipid scramblase 4): listed by Baccin 2020, CellTalkDB, ConnectomeDB2025, LIANA mouse consensus; inferred from the human pair; ecm ligand; curators' verdict: correct; PMID 19333378
3. Plscr1 (Phospholipid scramblase 1): listed by Baccin 2020, ConnectomeDB2025, LIANA mouse consensus; inferred from the human pair; ecm ligand; curators' verdict: correct; PMID 19333378
4. Anxa2 (Annexin A2): listed by ConnectomeDB2025; inferred from the human pair; PMID 15545357, 21641406

Ligand: Slpi
Protein name: Antileukoproteinase